Organism: Escherichia coli K-12 MG1655
Source: ECMDB

Proteins:
Alpha-ketoglutarate-dependent taurine dioxygenase (tauD, b0368, P37610); Taurine import ATP-binding protein TauB (tauB, b0366, Q47538); Taurine transport system permease protein tauC (tauC, b0367, Q47539); Taurine-binding periplasmic protein (tauA, b0365, Q47537)

Metabolites:
ADP; Adenosine triphosphate; Aminoacetaldehyde; Carbon dioxide; Hydrogen ion; Oxoglutaric acid; Oxygen; Phosphate; Succinic acid; Sulfite; Taurine; Water

Reactions of these enzymes among the pathway's metabolites:
1. Taurine + Adenosine triphosphate + Water => Taurine + Adenosine diphosphate + Phosphate + Hydrogen ion + ADP; enzyme: Taurine import ATP-binding protein TauB (tauB), Taurine transport system permease protein tauC (tauC), Taurine-binding periplasmic protein (tauA)
2. Taurine + Oxoglutaric acid + Oxygen => Sulfite + Succinic acid + Aminoacetaldehyde + Carbon dioxide; enzyme: Alpha-ketoglutarate-dependent taurine dioxygenase (tauD)

Pathway: Taurine Metabolism I (PW001028)